Proposed model of MBZ in regulating migration and apoptosis in NSCLC cells
Mebendazole induces apoptosis and inhibits migration via the reactive oxygen species-mediated STAT3 signaling downregulation in non-small cell lung cancer. Zhipan Liang, et al. J Thorac Dis. 2024 Feb 27;16(2). PMC10944755, F6

Proposed model of MBZ in regulating migration and apoptosis in NSCLC cells. (A) Chemical structure of MBZ. (B) Graphic demonstrating the action of MBZ in regulating migration and apoptosis in an NSCLC model. MBZ-induced ROS accumulation inhibits the JAK-STAT3 signaling pathway and the downstream genes including, BCL-xl, C-MYC, SNAI1, and TWIST1, resulting in the inhibitory effect on cell migration and the initiation of cell apoptosis. MBZ, mebendazole; ROS, reactive oxygen species; JAK, Janus kinase; STAT3, signal transducer and activator of the transcription 3; NSCLC, non-small cell lung cancer; BCL-xl, Bcl-2-like protein 1; C-MYC, Myc proto-oncogene protein; SNAI1, Zinc finger protein SNAI1; TWIST1, Twist-related protein 1

Text mining of the figure suggests these Homo sapiens genes: JAK2, STAT3, ITK, SLC22A3, SNAI1, TWIST1, MYC
